4 reactions in ModelSEED biochemistry, ordered through shared intermediates.

1. ATP + H+ + Nicotinate ribonucleotide <=> PPi + Deamido-NAD
  ATP:nicotinamide-nucleotide adenylyltransferase, rxn02155; EC 2.7.7.1, 2.7.7.18; dG'0 -2.1 +/- 1.8 kcal/mol (dGPredictor)
2. H2O + ATP + L-Glutamine + Deamido-NAD <=> NAD + PPi + AMP + L-Glutamate + H+
  Deamido-NAD+:L-glutamine amido-ligase (AMP-forming), rxn00190; EC 6.3.5.1; dG'0 -9.3 +/- 0.8 kcal/mol (eQuilibrator)
3. CO2 + PPi + Nicotinate ribonucleotide <=> 2 H+ + PRPP + Quinolinate
  Nicotinate-nucleotide:pyrophosphate phosphoribosyltransferase (carboxylating), rxn02402; EC 2.4.2.19
4. 2-Amino-3-carboxymuconate semialdehyde => H2O + H+ + Quinolinate
  R04293, rxn02989

These steps belong to the MetaCyc pathway NAD biosynthesis from 2-amino-3-carboxymuconate semialdehyde.
Classes: NAD Biosynthesis; NAD Metabolism; Cofactor, Prosthetic Group, Electron Carrier, and Vitamin Biosynthesis
Contained in: NAD de novo biosynthesis II (from tryptophan); superpathway of NAD biosynthesis in eukaryotes